C15810 (cpd14546) in ModelSEED biochemistry

Synonyms: Thiamine biosynthesis intermediate 1

KEGG C15810

Formed in:
- 1-deoxy-D-xylulose5-phosphate + Iminoglycine + C15814 <=> 2 H2O + C15810 + 2-[(2R,5Z)-2-Carboxy-4-methylthiazol-5(2H)-ylidene]ethyl phosphate (rxn40102)
Consumed in:
- ATP + C15810 <=> PPi + C15813 (rxn07291, EC 2.7.7.73)